emicizumab
Type: antibody, approved drug

Targets:
1. coagulation factor IX [F9] (antibody, binding; pKd 5.8; human; PMID 28451690)
2. coagulation factor X [F10] (antibody, binding; pKd 5.7; human; PMID 28451690)